THYN1
Organism: Homo sapiens
Identifier: Q9P016
Protein name: Thymocyte nuclear protein 1

Regulation collected from pathway and interaction resources:
FOXP3 (Forkhead box protein P3) regulates transcription of THYN1 [HTRIdb; PMID 20554955]

Intercellular roles and location: intracellular